MNXR198306: Galactarate transport in via proton symport

Reaction: PMF (MNXM01) [side 1] + galactarate (MNXM1107694) [side 1] = PMF (MNXM01) [side 2] + galactarate (MNXM1107694) [side 2]
Mass and charge balanced. Transport between compartments.
Compounds:
- PMF (MNXM01; mnx:PMF), H, charge 1, SMILES [H+]
- galactarate (MNXM1107694; chebi:16537), C6H8O8, charge -2, SMILES O=C([O-])[C@@H](O)[C@H](O)[C@H](O)[C@@H](O)C(=O)[O-]
EC numbers: 2.A.3.1.-

The same reaction in each source database:
- BiGG GALCTRt2 (Galactarate transport in via proton symport): H+ [cytosol] + D Galactarate C6H8O8 [cytosol] = H+ [extracellular] + D Galactarate C6H8O8 [extracellular]
- BiGG GALCTt2r (D-galactarte transport via proton symport, reversible): D-Galactarate [cytosol] + H+ [cytosol] = D-Galactarate [extracellular] + H+ [extracellular]
- BiGG GALCTt2rpp (D-galactarte transport via proton symport, reversible (periplasm)): D-Galactarate [cytosol] + H+ [cytosol] = D-Galactarate [periplasm] + H+ [periplasm]
- MetaCyc TRANS-RXN0-203 (galactarate:proton symport): galactarate [outside] + H+ [outside] <=> galactarate [inside] + H+ [inside]
- Rhea 28478: galactarate(in) + H(+)(in) = galactarate(out) + H(+)(out)
- ModelSEED rxn05565 (D-galactarte transport via proton symport, reversible; GALCTt2r; galactarate transport in via proton symport): H+ [outside] + D-Mucic acid [outside] = H+ [inside] + D-Mucic acid [inside]
- ModelSEED rxn08580 (D-galactarte transport via proton symport, reversible (periplasm); D-galactarte transport via proton symport, reversible; GALCTt2rpp; galactarate transport in via proton symport): H+ [outside] + D-Mucic acid [outside] = H+ [inside] + D-Mucic acid [inside]
